# SOX7 (SRY-box transcription factor 7)

Organism: Homo sapiens
Source: CollecTRI2
Regulator class: DNA-binding transcription factor
Content: signed links from curated resources and from text mining of abstracts (ExTRI2); counts in brackets are statements of an increase or a decrease

Activated targets (16):
- BMP2 (bone morphogenetic protein 2): ExTRI2 (2 up, 0 down); PMID 35422912, 33846290
- CDH5 (cadherin 5): ExTRI2, NTNU Curated (8 up, 1 down); PMID 22492353, 33720353, 33733517, 33203802
- DLL4 (delta like canonical Notch ligand 4): NTNU Curated; PMID 23818617
- FGF3 (fibroblast growth factor 3): ExTRI2, TFactS, NTNU Curated (10 up, 0 down); PMID 15082719
- GATA4 (GATA binding protein 4): ExTRI2, NTNU Curated (5 up, 0 down); PMID 15542856, 35260939, 35422912
- GATA6 (GATA binding protein 6): ExTRI2, NTNU Curated (2 up, 0 down); PMID 15542856
- IL33 (interleukin 33): ExTRI2; PMID 30265647, 27150562
- KDR (kinase insert domain receptor): ExTRI2 (2 up, 0 down); PMID 29444818, 27528602
- LAMA1 (laminin subunit alpha 1): ExTRI2, GEREDB, NTNU Curated (2 up, 0 down); PMID 15220343
- PAX3 (paired box 3): ExTRI2; PMID 28943254
- PAX7 (paired box 7): ExTRI2; PMID 28943254
- SLIT2 (slit guidance ligand 2): ExTRI2; PMID 29757932
- SNAI2 (snail family transcriptional repressor 2): ExTRI2; PMID 26841870
- SOX4 (SRY-box transcription factor 4): ExTRI2; PMID 22231735
- SPRY1 (sprouty RTK signaling antagonist 1): ExTRI2; PMID 29757932
- WNT4 (Wnt family member 4): ExTRI2 (2 up, 0 down); PMID 33846290, 37000005

Repressed targets (9):
- CCND1 (cyclin D1): ExTRI2 (0 up, 6 down); PMID 23295859, 24816720, 25407488, 26944317, 24558429
- CTNNB1 (catenin beta 1): ExTRI2 (0 up, 2 down); PMID 26944317, 37987200
- FOLH1 (folate hydrolase 1): ExTRI2 (0 up, 5 down); PMID 30488457
- MTHFD2 (methylenetetrahydrofolate dehydrogenase (NADP+ dependent) 2, methenyltetrahydrofolate cyclohydrolase): ExTRI2; PMID 29757932
- MYC (MYC proto-oncogene, bHLH transcription factor): ExTRI2 (0 up, 6 down); PMID 23295859, 24816720, 25407488, 26944317, 24558429
- SOX17 (SRY-box transcription factor 17): ExTRI2; PMID 33095124
- TRIB3 (tribbles pseudokinase 3): ExTRI2; PMID 29757932
- VEGFC (vascular endothelial growth factor C): ExTRI2 (0 up, 2 down); PMID 36715213
- WNT3A (Wnt family member 3A): ExTRI2; PMID 37987200

Targets with no sign in the literature, given a positive sign by the database's default rules (2):
- FGF9 (fibroblast growth factor 9): ExTRI2; PMID 23295859
- SMAD7 (SMAD family member 7): ExTRI2; PMID 27188720
